Reaction: L-alanine (MNXM1105732) + 4-aminobutanal (MNXM422) = putrescine (MNXM118) + pyruvate (MNXM23)
Mass and charge balanced.
Compounds:
- L-alanine (MNXM1105732; chebi:57972), C3H7NO2, charge 0, SMILES C[C@H]([NH3+])C(=O)[O-]
- 4-aminobutanal (MNXM422; chebi:58264), C4H10NO, charge 1, SMILES [NH3+]CCCC=O
- putrescine (MNXM118; chebi:326268), C4H14N2, charge 2, SMILES [NH3+]CCCC[NH3+]
- pyruvate (MNXM23; chebi:15361), C3H3O3, charge -1, SMILES CC(=O)C(=O)[O-]

The same reaction in each source database:
- BiGG: 4-Aminobutanal + L-Alanine = Putrescine + Pyruvate
- KEGG: Putrescine + Pyruvate <=> 4-Aminobutyraldehyde + L-Alanine
- MetaCyc: putrescine + pyruvate <=> 4-aminobutanal + L-alanine
- Rhea: putrescine + pyruvate = 4-aminobutanal + L-alanine
- ModelSEED: Pyruvate + Putrescine = L-Alanine + 4-Aminobutanal
- VMH: Pyruvate + Putrescine => L-alanine + 4-Aminobutanal

Names: Putrescine Transaminase pyruvate; putrescine:pyruvate aminotransferase; R08714; putrescine--pyruvate transaminase; diamine transaminase
EC numbers: 2.6.1.-; 2.6.1.113 (putrescine--pyruvate transaminase); 2.6.1.29 (diamine transaminase)
Source identifiers: BiGG PTRCTA2, KEGG R08714, MetaCyc RXN-8, Rhea 30707, ModelSEED rxn14077, VMH PTRCAT
MetaNetX MNXR112228
